# Uncharacterized oxidoreductase yeiT (yeiT, b2146, UniProt P76440)

Organism: Escherichia coli K-12 MG1655
EC: 1.3.1.1
General function: Involved in oxidoreductase activity
Specific function: Specific function unknown

## Metabolites
Dihydrothymine; Dihydrouracil; Hydrogen ion; NAD; NADH; Thymine; Uracil; Ureidopropionic acid

## Gene Ontology
Function: adenyl nucleotide binding; binding; catalytic activity; FAD or FADH2 binding; iron-sulfur cluster binding; metal cluster binding; nucleoside binding; oxidoreductase activity; purine nucleoside binding
Process: metabolic process; oxidation reduction

## References
PMID 9278503, PMID 16738553